OM14 (SGD:S000000434)
GO-CAM causal activity model. Organism: Saccharomyces cerevisiae S288C.

Annotated activities:
- OM14 acts in ribosome localization [PMID 25487825]
- OM14 acts in mitochondrial protein import pathway [PMID 25487825]
- OM14 has nascent polypeptide-associated complex binding [PMID 25487825]
Other statements:
- OM14 (located in mitochondrial outer membrane) [PMID 16689936]
- OM14 (located in mitochondrion) [PMID 14562095]
- OM14 (located in mitochondrion) [PMID 14576278]
- OM14 (located in mitochondrion) [PMID 16823961]